Regulon: Cobalamin regulon
Species: Cyanothece sp. ATCC 51142
Database: RegPrecise 3
Biological process: Cobalamin biosynthesis
Effector: Adenosylcobalamin
Regulator family: RF00174
Regulog: Cobalamin - Cyanobacteria
Regulator type: RNA regulatory element
Size: 3 genes in 2 operons
Method: comparative genomics reconstruction; positions are relative to the first gene's start codon

Regulated operons:
- hupE. Element: ATAATACTCAAGCTA... at -217 (score 58.2). Genes: hupE (cce_0951): HupE-UreJ family cobalt transporter.
- cce_4820-metE. Element: ACAATGCAAAAAATA... at -298 (score 55.3). Genes: cce_4820: Hypothetical protein; metE (cce_4821): 5-methyltetrahydropteroyltriglutamate--homocysteine methyltransferase (EC 2.1.1.14).
